Organisms with evidence: not recorded in this copy
Source: MetaCyc
The source copy stores no step order; order and directions below are inferred from shared metabolites.

Steps:
1. alpha-D-Kdo-(2->4)-alpha-D-Kdo-(2->6)-lipid A (H. pylori) + H2O => alpha-D-Kdo-(2->4)-alpha-D-Kdo-(2->6)-dephospho-lipid A (H. pylori) + phosphate (EC 3.1.3.M9)
   enzyme: lipid A 1-phosphatase, gene not recorded
2. an L-1-phosphatidylethanolamine + alpha-D-Kdo-(2->4)-alpha-D-Kdo-(2->6)-dephospho-lipid A (H. pylori) => alpha-D-Kdo-(2->4)-alpha-D-Kdo-(2->6)-1-PEtN-lipid A (H. pylori) + a 1,2-diacyl-sn-glycerol (EC 2.7.8.43)
   enzyme: phosphoethanolamine--lipid A transferase EptA, gene not recorded
3. alpha-D-Kdo-(2->4)-alpha-D-Kdo-(2->6)-1-PEtN-lipid A (H. pylori) + H2O => alpha-D-Kdo-(2->6)-PEtN-lipid A (H. pylori) + 3-deoxy-α-D-manno-2-octulosonate (EC 3.2.1.-)
   enzyme: Kdo hydrolase, gene not recorded
4. alpha-D-Kdo-(2->6)-PEtN-lipid A (H. pylori) + H2O => alpha-D-Kdo-(2->6)-4'-dephospho-1-PEtN-lipid A (H. pylori) + phosphate (EC 3.1.3.-)
   enzyme: alpha-D-Kdo-(2,6)-PEtN-lipid A 4'-phosphatase, gene not recorded
5. alpha-D-Kdo-(2->6)-4'-dephospho-1-PEtN-lipid A (H. pylori) + H2O => alpha-D-Kdo-(2->6)-tetra-acylated lipid A (H. pylori) + (3R)-3-(tetradecanoyloxy)octadecanoate + H+ (EC 3.1.1.M25)
   enzyme: lipid A 3'-O-acyloxyacylase, gene not recorded

Pathway name: (Kdo)2-lipid A modification (H. pylori)

Identifier: PWY2DNV-3
Pathway class: Kdo-lipid A biosynthesis
Expected taxonomic range: Helicobacter pylori
